Organism: Escherichia coli K-12
Assembly: Heterodimer

Components:
tetra-mu3-sulfido-tetrairon (CHEBI:49883), 1 copy
thiG (Thiazole synthase, UniProt P30139), 1 copy
thiH (2-iminoacetate synthase, UniProt P30140), 1 copy

EC: 4.1.99.19, 2.8.1.10
Rhea reactions: RHEA:26297, RHEA:26361
Evidence: physical interaction evidence used in manual assertion (ECO:0000353); intact:EBI-8851209

Complex: thiG-thiH thiazole phosphate synthase complex
Complex Portal accession: CPX-2135
Also called: thiazole synthase complex; 2-iminoacetate synthase complex; ThiGH complex

Role in thiamine biosynthesis, catalysing the synthesis of the thiazole phosphate moiety of thiamine. thiG-thiH is found downstream of the activities of iscS, the thiS-thiF complex (CPX-2134) and thiI and requires the activity of 1-deoxy-D-xylulose 5-phosphate (CHEBI:57792). The thiH subunit binds a 4Fe-4S cluster that is coordinated by 3 cysteines (Cys-X-X-X-Cys-X-X-Cys) and an exchangeable S-adenosyl-L-methionine molecule. Sulfur is donated by the thiS-thiF complex.

Gene Ontology: thiamine diphosphate biosynthetic process (GO:0009229); 2-iminoacetate synthase activity (GO:0036355); 2-iminoacetate synthase complex (GO:1902508); 4 iron, 4 sulfur cluster binding (GO:0051539)